Olfr746 (MGI:MGI:3030580)
GO-CAM causal activity model. Organism: Mus musculus.

Annotated activities:
- Or11h7 acts causally upstream of or within sensory perception of smell [sequence alignment: PMID 14611657]
- Or11h7 acts causally upstream of or within G protein-coupled receptor signaling pathway [sequence alignment: PMID 14611657]
- Or11h7 has olfactory receptor activity [sequence alignment: PMID 14611657]
Other statements:
- Or11h7 (located in membrane) [sequence alignment: PMID 14611657]